ModelSEED biochemistry: EC 1.16.8

2 reactions.

FMNH2 + 2 Cob(I)yrinate diamide => FMN + 3 H+ + 2 Cob(II)yrinate diamide
  cob(II)yrinic acid-a,c-diamide:FMN oxidoreductase, rxn03533; EC 1.16.8.1; dG'0 -20.2 +/- 2.1 kcal/mol (dGPredictor); not balanced as written (MI:-:2/H:-1|CI:-5)
FMNH2 + 2 Cob(II)yrinate diamide => FMN + 3 H+ + 2 Cob(I)yrinate diamide
  cob(II)yrinic acid-a,c-diamide:FMN oxidoreductase, rxn11650; EC 1.16.8.1; dG'0 -20.2 +/- 2.1 kcal/mol (dGPredictor); KEGG R05218; MetaCyc R343-RXN; also called cob(I)yrinic acid-a,c-diamide:FMN oxidoreductase; cob(II)yrinic acid a,c-diamide reductase; cob(II)yrinic acid-a,c-diamide:FMN oxidoreductase (incorrect); not balanced as written (MI:-:2/H:1|CI:1)